Regulated entity: CD226
Type: protein
Organism: Homo sapiens
Identifier: Q15762
Protein name: CD226 antigen

Curated causal relations that act on it:
1. NECTIN2 (Nectin-2) up-regulates the activity of CD226 by binding.
  Evidence (PMID 15039383; Homo sapiens, natural killer cell): CD226 (DNAM-1) is an adhesion molecule involved in NK and T cell-mediated cytotoxicity against certain tumors. Here, we have identified the human poliovirus receptor-related (PRR) family members CD155 [poliovirus receptor (PVR)] and CD112 (nectin-2/PRR-2) as the ligands for human CD226.
2. PVR (Poliovirus receptor) up-regulates the activity of CD226 by binding.
  Evidence (PMID 30591568; Homo sapiens, natural killer cell): We focused on receptor-ligand interactions between CAFs and NK cell and found that cell-surface poliovirus receptor (PVR/CD155), a ligand of activating NK receptor DNAM-1, was downregulated in the CAFs compared with NEFs.  Poliovirus receptor (PVR/CD155) is a ligand of the paired NK receptors, DNAM-1 (activating) and TIGIT (inhibiting). NK cells can kill cancer cells expressing PVR via the DNAM-1-mediated activating signaling (11,12).